Caption: Alpha adrenergic signaling during the awake state (a) and during dexmedetomidine or clonidine administration (b). (a) Normal adrenergic signaling from the LC during wakefulness and normal pain signaling during wakefulness from the spinal cord to the brain stem. (b) Dexmedetomidine-induced loss of consciousness through NE mediated inhibition of the POA and decreased noradrenergic signaling in the thalamus and cortex. Clonidine-induced analgesia through enhanced inhibitory activity in the descending pain pathway. Abbreviations: 5HT, serotonin; ACh, acetylcholine; DA, dopamine; DRG, dorsal root ganglia; GABAA, gamma aminobutyric acid receptor subtype A; Gal, galanin; His, histamine; ILN, intralaminar nucleus of the thalamus; LC, locus coeruleus; LDT, laterodorsal tegmental area; NE, norepinephrine; PAF, peripheral afferent fiber; PN, projection neuron; POA, preoptic area; PPT, pedunculopontine tegmental area; RVM, rostral ventral medulla; TMN, tuberomamillary nucleus; vPAG, ventral periaquaductal gray.
Paper: General Anesthesia and Altered States of Arousal: A Systems Neuroscience Analysis. Emery N. Brown, et al. Annu Rev Neurosci. ;34:601-628. PMC3390788, F5
Pathway figure: Alpha adrenergic signaling during the awake state (a) and during dexmedetomidine or clonidine administration (b)
